SLC9A1: pathway-derived functional interactions
Reactome functional interaction network. Organism: Homo sapiens.

- SLC9A1 is acted on by [activation] EDN1, EDNRA, EGF, EGFR, MAPK11, MAPK14, ROCK1, ROCK2.
- SLC9A1 is acted on by [expression control] BATF, CREB1, EP300, TAF1.
- SLC9A1 is functionally linked, without direction, to [same complex, shared input] CALM3, CD44, HMMR, HYAL2, LYVE1, STAB2.
- SLC9A1 is functionally linked, without direction, to [same complex] CHP1.